Regulon: TdcA regulon
Organism: Escherichia coli K-12 MG1655
Source: RegulonDB 14.5
Regulator type: transcription factor
Targets: 7 genes (7 activated, 0 repressed, 0 both)
Site symmetry: inverted-repeat
Sequences: binding site in capitals, flanks in lower case
During anaerobiosis, TdcA participates in controlling genes (tdc operon) involved in transport and metabolism of threonine and serine TdcA belongs to the LysR family of transcriptional regulators, and like the other members of this family, it has a helix-turn-helix motif in the N-terminal domain for DNA binding. Although interaction between TdcA and the regulatory region of the tdc operon has not been demonstrated, it has been suggested that TdcA recognizes and binds to an inverted repeat located upstream of the operon tdcA is the first gene in the tdcABCDEFG operon, which is autoactivated by TdcA. This operon is divergently transcribed with the tdcR gene, whose product also activates the transcription of the operon TdcA probably interacts with TdcR to activate transcription and they appear to function together with CRP and IHF, proteins that bend the DNA, for this activation A mutation in the tdcA gene of enterohemorrhagic Escherichia coli O157:H7 causes the expression of OmpA protein which is involved, among several other processes, in cellular adherence tdc: "threonine dehydratase".
Encoded by: tdcA
Also called: TdcA; transcriptional activator of tdc operon
Active forms: TdcA

Regulated transcription units and genes:
- tdcABCDEFG (promoter tdcAp): tdcA, DNA-binding transcriptional activator TdcA; tdcB, catabolic threonine dehydratase; tdcC, threonine/serine:H+ symporter TdcC; tdcD, propionate kinase; tdcE, 2-oxobutanoate formate-lyase/pyruvate formate-lyase 4; tdcF, putative enamine/imine deaminase; tdcG, L-serine deaminase III
    activator, site tgttatcgccATAAAATATGGTTATccccgtcatt at -177.0 from the transcription start; strong evidence (binding of cellular extracts; site mutation; gene expression analysis). PMID 7928991
